Reaction: CASK CaM-kinase domain + Trinitrophenyl-ATP = Trinitrophenyl-ATP-CASK CaM-kinase domain complex
Not balanced or not checked.

The same reaction in each source database:
- SABIO-RK: Trinitrophenyl-ATP + CASK CaM-kinase domain = Trinitrophenyl-ATP-CASK CaM-kinase domain complex

Names: non-specific serine/threonine protein kinase
EC numbers: 2.7.11.1 (non-specific serine/threonine protein kinase)
Source identifiers: SABIO-RK 14351
MetaNetX MNXR172238
